Tetracenomycin F2 (cpd09119) in ModelSEED biochemistry

formula C20H14O8, charge -2, mass 383.0; SMILES CC(=O)c1c(/C=C(/O)CC(=O)[O-])cc2cc3cc(O)cc(O)c3c([O-])c2c1O; InChIKey DHOSUPJHLBTMAV-YIXHJXPBSA-L

Synonyms: Tcm F2

KEGG C12366

Formed in:
- Tetracenomycin M => Tetracenomycin F2 (rxn07144)
- 9,14-Decaketide intermediate 1 <=> H+ + Tetracenomycin F2 + ACP (rxn16196)
Consumed in:
- Tetracenomycin F2 => H2O + Tetracenomycin F1 (rxn04531)
- 3 H+ + Tetracenomycin F2 <=> CO + Tetracenomycin M (rxn04537)